Relations of Homo sapiens XG in Comparative Toxicogenomics Database, through Pathway Commons
This database curates links between chemicals and genes. Its gene-to-gene pairs are inferred by rule, often only because both genes are linked to the same chemical, so the cited papers may not show a direct effect.

XG is affected by CGP 52608 [PMID 28238834]; Lactic Acid [PMID 30851411]; benzo[a]pyrene [PMID 22316170]; dexamethasone [PMID 25047013]; entinostat [PMID 27188386]; nickel atom [PMID 25583101]; sodium arsenite [PMID 34032870]; tebuconazole [PMID 30458266].
XG is in a complex with RORA.